Schematic overview of the folate metabolic pathway mediated by FOLR, DHFR, and MTRR
Aberrant Expression of Folate Metabolism Enzymes and Its Diagnosis and Survival Prediction in Ovarian Carcinoma. Jia Chen, et al. Anal Cell Pathol (Amst). 2019;2019:1438628. PMC6462347, Figure 5

Schematic overview of the folate metabolic pathway mediated by FOLR, DHFR, and MTRR. Arrows that cross the line indicate metabolites that can travel between compartments. FOLR1: folate receptor 1; DHFR: dihydrofolate reductase; MTRR: methionine synthase reductase; MTR: methionine synthase; FH4: tetrahydrofolate; 5,10-CH2-FH4: 5,10-methylenetetrahydrofolate; SAM: S-adenosylmethionine; SAH: S-adenosylhomocysteine; Hcy; homocysteine; MTHFD: methylenetetrahydrofolate dehydrogenase; GART: phosphoribosylglycinamide formyltransferase; DNMTs: DNA methyltransferases.

Text mining of the figure suggests these Homo sapiens genes: DHFR, FH, GART, MTR, MTRR
